# C1y-C5a:N1x+*-*+O5a:C1b+C5x-C1b+C5a; N2x-N1a:C2x-*:C5x-C5a
KEGG reaction class RC01931 (atom-type changes at the reaction centre, the different atoms and the matched atoms)

[Substrate-product pairs]
* 4-Imidazolone-5-propanoate / 4-Oxoglutaramate

[Reactions]
* 4-Imidazolone-5-propanoate + H2O <=> 4-Oxoglutaramate + Formate + Ammonia (R04283)
